# GATA zinc finger domain containing
Organism: Homo sapiens
Source: HGNC, mainclass

Members (15):
1. GATA1, GATA2, GATA3, GATA4, GATA5, GATA6, GATAD1, GATAD2A, GATAD2B, MTA1, MTA2, MTA3, RERE, TRPS1, ZGLP1